Curated chemical-gene interactions, Comparative Toxicogenomics Database
Organism: organism not stated

The compound results in decreased activity of protein:
- FGFR2 (PMID 30834740)

Compound: pomalidomide (MeSH C467566)
